Organism: Homo sapiens

Receptors in cell-cell communication lists:
- FZD4 (Frizzled-4): listed by Baccin 2019 (via LIANA), CellTalkDB, Cellinker (via LIANA), ConnectomeDB2025, EMBRACE (via LIANA), LIANA consensus, LRdb, NicheNet v1, NicheNet v2, OmniPath ligrecextra, Pavlicev 2017, Qiao 2014, Ramilowski 2015, connectomeDB2020, iTALK; secreted ligand; literature supported; stimulation; PMID 15035989, 24186977, 21856951, 17955262, 23180781, 20427659, 26158506, 19837033
- LGR4 (Leucine-rich repeat-containing G protein-coupled receptor 4): listed by Baccin 2019 (via LIANA), CellTalkDB, Cellinker (via LIANA), ConnectomeDB2025, EMBRACE (via LIANA), HPMR (via LIANA), LIANA consensus, LRdb, NicheNet v1, NicheNet v2, OmniPath ligrecextra, Ramilowski 2015, connectomeDB2020, iTALK; secreted ligand; inferred from the human pair; literature supported; PMID 23444378
- LRP5 (Low-density lipoprotein receptor-related protein 5): listed by NicheNet v1, NicheNet v2, Qiao 2014; predicted
- LRP5+FZD4: listed by CellPhoneDB v5; ligand-receptor

Ligand: NDP
Protein name: Norrin